A mathematical model


Rules and equations
- d(G_i)/dt = (R1 + R2 - Rm) / rho
- d(J)/dt = J_tau * (J_infinity - J)
- J_infinity = K_inh / (K_inh + I)
- Rm = rho * Vm * G_i / (Km + G_i)
- R1 = rho * V1 * (G - G_i) / ((K1 + G_i) * (1 + G / K1)) * I / (Ki + I)
- R2 = rho * V2 * (G * Jm - G_i) / ((K2 + G_i) * (1 + G / K2))
- Rs = Vs * (Rm^4 + rho^4 * L^4) / (Rm^4 + rho^4 * Ks^4 + rho^4 * L^4)

Parameters
time_environment (time); rho; G_i = 0; G = 5; x = 0.1; V = 3.8; D_G = 6.6e-06; A; B; I = 0; D_I = 2.1e-06; C
D; J; J_tau = 20; K_inh = 1e-06; Vm = 0.24; Km = 9.8; V1 = 120; K1 = 1.4; Ki = 4e-05; V2 = 32; K2 = 17; Jm
Vs = 0.034; Ks = 0.13; L = 0.01

This is Keener2001_OscillatoryInsulinSecretionModel (BioModels MODEL1201140001).

Publication: PMID 11497161

This a model from the article:
Diffusion induced oscillatory insulin secretion.
Keener JP. Bull Math Biol. 2001 Jul;63(4):625-41. 11497161 ,
Abstract:
Oscillatory secretion of insulin has been observed in many different experimental preparations. Here we examine a mathematical model for in vitro insulin secretion from pancreatic beta cells in a flow-through reactor. The analysis shows that oscillations result because of an important interplay between flow rate of the reactor and insulin diffusion. In particular, if the ratio of flow rate to volume of the reaction bed is too large, oscillations are eliminated, in contradiction to the conclusions of Maki and Keizer (L. W. Maki and Keizer J. Mathematical analysis of a proposed mechanism for oscillatory insulin secretion in perifused HIT-15 cells. Bull. Math. Biol., 57(1995), 569-591). Furthermore, with reasonable numbers for the experimental parameters and the diffusion of insulin, the model equations do not exhibit oscillations.
This model was taken from the CellML repository and automatically converted to SBML.
The original model was: Keener (2001)
The original CellML model was created by:
Catherine Lloyd
The University of Auckland
The Bioengineering Institute